mRNA 5' capping

Organism: Plasmodium falciparum 3D7
Source: Malaria Parasite Metabolic Pathways (MPMP)

Roles in the map and the genes that fill them:
- mRNA (2'-O-methyladenosine-N6-)-methyltransferase (EC 2.1.1.62): PF3D7_0729500 (n6-adenosine-methyltransferase mt-a70; METTL3); PF3D7_1235500 (mRNA methyltransferase, putative, METTL14)
- mRNA (guanine-N7-)-methyltransferase (EC 2.1.1.56): PF3D7_0525600 (RNA methyltransferase, putative); PF3D7_0705000 (mrna cap guanine-n7 methyltransferase, putative); PF3D7_0908600 (ribosomal RNA methyltransferase, putative); PF3D7_1309600 (ribosomal RNA methyltransferase, putative)
- mRNA guanylyl transferase (EC 2.7.7.50): PF3D7_1414600 (mRNA-capping enzyme subunit alpha)
- mRNA-capping enzyme subunit beta (EC 3.1.3.33): PF3D7_0322100

Category: Genetic Information Processing > Transcription - RNA modification and degradation
